MORF4L1
Type: protein
Organism: Homo sapiens
Identifier: Q9UBU8
Protein name: Mortality factor 4-like protein 1

Targets:
- MORF4L1 is a component of NuA4 complex (complex). PMID 14966270
- MORF4L1 is a component of Sin3B_complex (complex). PMID 21041482